DNA synthesome core complex

Organism: Homo sapiens

Subunits:
Proliferating cell nuclear antigen (PCNA, UniProt P12004)
DNA polymerase alpha catalytic subunit (POLA1, UniProt P09884), EC 2.7.7.7. Plays an essential role in the initiation of DNA replication. During the S phase of the cell cycle, the DNA polymerase alpha complex (composed of a catalytic subunit POLA1/p180, a regulatory subunit POLA2/p70 and two primase subunits PRIM1/p49 and PRIM2/p58) is recruited to DNA at the replicative forks via direct interactions with MCM10 and WDHD1. The primase subunit of the polymerase alpha complex initiates DNA synthesis by oligomerising short RNA primers on both leading and lagging strands. These primers are initially extended by the polymerase alpha catalytic subunit and subsequently transferred to polymerase delta and polymerase epsilon for processive synthesis on the lagging and leading strand, respectively. The reason this transfer occurs is because the polymerase alpha has limited processivity and lacks intrinsic 3' exonuclease activity for proofreading error, and therefore is not well suited for replicating long complexes.
DNA polymerase subunit alpha B (POLA2, UniProt Q14181). May play an essential role at the early stage of chromosomal DNA replication by coupling the polymerase alpha/primase complex to the cellular replication machinery
DNA polymerase delta catalytic subunit (POLD1, UniProt P28340), EC 2.7.7.7. Possesses two enzymatic activities: DNA synthesis (polymerase) and an exonucleolytic activity that degrades single stranded DNA in the 3'- to 5'-direction. Required with its accessory proteins (proliferating cell nuclear antigen (PCNA) and replication factor C (RFC) or activator 1) for leading strand synthesis. Also involved in completing Okazaki fragments initiated by the DNA polymerase alpha/primase complex.
DNA polymerase delta subunit 2 (POLD2, UniProt P49005), EC 2.7.7.7. The function of the small subunit is not yet clear.
DNA polymerase delta subunit 3 (POLD3, UniProt Q15054). Required for optimal DNA polymerase delta activity
DNA polymerase delta subunit 4 (POLD4, UniProt Q9HCU8). Required for optimal DNA polymerase delta activity. May contribute to PCNA-dependent activity of DNA polymerase delta.
DNA primase small subunit (PRIM1, UniProt P49642), EC 2.7.7.-. DNA primase is the polymerase that synthesizes small RNA primers for the Okazaki fragments made during discontinuous DNA replication.
DNA primase large subunit (PRIM2, UniProt P49643), EC 2.7.7.-. DNA primase is the polymerase that synthesizes small RNA primers for the Okazaki fragments made during discontinuous DNA replication.
Replication factor C subunit 1 (RFC1, UniProt P35251)